formimidoylglutamate deiminase
Rhea reaction RHEA:22832

Enzyme classification: EC 3.5.3.13, formimidoylglutamate deiminase
Equation: N-formimidoyl-L-glutamate + H2O = N-formyl-L-glutamate + NH4(+)
Left side:
- N-formimidoyl-L-glutamate [N-formimidoyl-L-glutamate(1−)]: CHEBI:58928; formula C6H9N2O4, charge -1; SMILES [NH2+]=CN[C@@H](CCC(=O)[O-])C(=O)[O-]
- H2O [water]: CHEBI:15377; formula H2O, charge 0; SMILES O
Right side:
- N-formyl-L-glutamate [N-formyl-L-glutamate(2−)]: CHEBI:17684; formula C6H7NO5, charge -2; SMILES O=CN[C@@H](CCC(=O)[O-])C(=O)[O-]
- NH4(+) [ammonium]: CHEBI:28938; formula H4N, charge 1; SMILES [NH4+]
Reaction SMILES (left to right): [H]C(=[NH2+])N[C@@H](CCC(=O)[O-])C(=O)[O-].[H]O[H]>>[H]C(=O)N[C@@H](CCC(=O)[O-])C(=O)[O-].[H][N+]([H])([H])[H]
Status: approved, chemically balanced.
Gene Ontology function: GO:0050416 formimidoylglutamate deiminase activity
Cross-references: MetaCyc FORMIMINOGLUTAMATE-DEIMINASE-RXN; KEGG R02286
Comment: Published in: Wickner, R.B. and Tabor, H. N-Formimino-L-glutamate iminohydrolase (Pseudomonas sp.). Methods Enzymol. 17B (1971) 80–84.

Enzymes curated in Swiss-Prot (1 proteins, 1 organisms):
- Pseudomonas aeruginosa (strain ATCC 15692 / DSM 22644 / CIP 104116 / JCM 14847 / LMG 12228 / 1C / PRS 101 / PAO1): hutF, Formimidoylglutamate deiminase (Q9HU77; physiological direction left-to-right; experimental; PMID:16475788, PMID:17128965)

Literature: PMID:17128965
